# Benzoxazinoid biosynthesis, indoleglycerol phosphate => DIMBOA-glucoside
KEGG module M00952
Class: Pathway modules > Biosynthesis of other secondary metabolites > Biosynthesis of phytochemical compounds

Reaction steps:
1) Indoleglycerol phosphate => Indole. Indoleglycerol phosphate <=> Indole + D-Glyceraldehyde 3-phosphate (R02340, EC 4.1.2.8, 4.2.1.20); catalysed by indole-3-glycerol-phosphate lyase (BX1, IGL, K13222).
2) Indole => Indolin-2-one. Indole + [Reduced NADPH---hemoprotein reductase] + Oxygen <=> Indolin-2-one + [Oxidized NADPH---hemoprotein reductase] + H2O (R07403, EC 1.14.14.153); catalysed by indole-2-monooxygenase (BX2, CYP71C4, K13223).
3) Indolin-2-one => 3-Hydroxyindolin-2-one. Indolin-2-one + [Reduced NADPH---hemoprotein reductase] + Oxygen <=> 3-Hydroxyindolin-2-one + [Oxidized NADPH---hemoprotein reductase] + H2O (R07421, EC 1.14.14.157); catalysed by indolin-2-one monooxygenase (BX3, CYP71C2, K13224).
4) 3-Hydroxyindolin-2-one => HBOA. 3-Hydroxyindolin-2-one + [Reduced NADPH---hemoprotein reductase] + Oxygen <=> HBOA + [Oxidized NADPH---hemoprotein reductase] + H2O (R07422, EC 1.14.14.109); catalysed by 3-hydroxyindolin-2-one monooxygenase (BX4, CYP71C1, K13225).
5) HBOA => DIBOA. HBOA + [Reduced NADPH---hemoprotein reductase] + Oxygen <=> DIBOA + [Oxidized NADPH---hemoprotein reductase] + H2O (R07423, EC 1.14.14.110); catalysed by 2-hydroxy-1,4-benzoxazin-3-one monooxygenase (BX5, CYP71C3, K13226).
6) DIBOA => DIBOA-glucoside. UDP-glucose + DIBOA <=> UDP + DIBOA-glucoside (R07426, EC 2.4.1.202); catalysed by UDP-glucosyltransferase BX8/BX9 (BX8_9, K13227).
7) DIBOA-glucoside => TRIBOA-glucoside. DIBOA-glucoside + 2-Oxoglutarate + Oxygen <=> TRIBOA-glucoside + Succinate + CO2 (R08972, EC 1.14.11.59); catalysed by 2,4-dihydroxy-1,4-benzoxazin-3-one-glucoside dioxygenase (BX6, K13229).
8) TRIBOA-glucoside => DIMBOA-glucoside. S-Adenosyl-L-methionine + TRIBOA-glucoside <=> S-Adenosyl-L-homocysteine + DIMBOA-glucoside (R08973, EC 2.1.1.241); catalysed by 2,4,7-trihydroxy-1,4-benzoxazin-3-one-glucoside 7-O-methyltransferase (BX7, K13230).

Required orthologs, block by block:
1) indole-3-glycerol-phosphate lyase (BX1, IGL, K13222)
2) indole-2-monooxygenase (BX2, CYP71C4, K13223)
3) indolin-2-one monooxygenase (BX3, CYP71C2, K13224)
4) 3-hydroxyindolin-2-one monooxygenase (BX4, CYP71C1, K13225)
5) 2-hydroxy-1,4-benzoxazin-3-one monooxygenase (BX5, CYP71C3, K13226)
6) UDP-glucosyltransferase BX8/BX9 (BX8_9, K13227)
7) 2,4-dihydroxy-1,4-benzoxazin-3-one-glucoside dioxygenase (BX6, K13229)
8) 2,4,7-trihydroxy-1,4-benzoxazin-3-one-glucoside 7-O-methyltransferase (BX7, K13230)

Logical definition:
K13222 K13223 K13224 K13225 K13226 K13227 K13229 K13230

Organisms with the complete set:
* 1 genomes: Plants 1
* Including Zea mays (maize)

Pathways:
* Biosynthesis of various plant secondary metabolites (map00999)
* Metabolic pathways (map01100)
* Biosynthesis of secondary metabolites (map01110)

References:
* Frey M et al. Benzoxazinoid biosynthesis, a model for evolution of secondary metabolic pathways in plants. Phytochemistry 70:1645-51 (2009) doi:10.1016/j.phytochem.2009.05.012
* Jonczyk R et al. Elucidation of the final reactions of DIMBOA-glucoside biosynthesis in maize: characterization of Bx6 and Bx7. Plant Physiol 146:1053-63 (2008) doi:10.1104/pp.107.111237
